grayanic acid biosynthetic gene cluster (FunBGCs FBGC00071)

Organism: Cladonia grayi
Core enzymes: NR-PKS

Genes, in cluster order
- PKS16 (ADM79459.1; 2089 aa, -): polyketide synthase CgrPKS16
- P450 (ADM79460.1; 570 aa, +): cytochrome P450 monooxygenase P450
- O-methyltransferase (ADM79461.1; 450 aa, +): methyltransferase O-methyltransferase

References: PMID 21289108, doi:10.3852/10-335